Primary amine oxidase, liver isozyme (UniProt Q29437, BMDBP00091)

Organism: Bos taurus
Type: enzyme
EC: 1.4.3.21
General function: Secondary metabolites biosynthesis, transport and catabolism

Associated metabolites:
Calcium; Copper; Quinone; Topaquinone